Nenf (MGI:MGI:1913458)
GO-CAM causal activity model. Organism: Mus musculus.

Annotated activities:
- Nenf has growth factor activity; occurs in CNS neuron (sensu Vertebrata); occurs in cerebral cortex [PMID 15605373]
- Nenf acts causally upstream of or within positive regulation of MAPK cascade [PMID 15605373]
Other statements:
- Nenf (located in extracellular region) [PMID 15605373]